MNXR166298: coenzyme F420 hydrogenase

Reaction: oxidized coenzyme F420-(gamma-L-Glu)(n) + H2 = reduced coenzyme F420-(gamma-L-Glu)(n)
Not balanced or not checked.
EC numbers: 1.12.98.1 (coenzyme F420 hydrogenase)

The same reaction in each source database:
- Rhea 23760: oxidized coenzyme F420-(gamma-L-Glu)(n) + H2 + H(+) = reduced coenzyme F420-(gamma-L-Glu)(n)
